3-[(Z)-2-isocyanoethenyl]-1H-indole (cpd35643) in ModelSEED biochemistry

formula C11H8N2, charge 0, mass 168.198; SMILES [C-]#[N+]/C=C\c1c[nH]c2ccccc12; InChIKey JQMYMZZLIOIXEO-SREVYHEPSA-N

Synonyms: (Z) indolyl vinyl isonitrile; (Z)-2-(1H-indol-3-yl)vinyl isocyanide; B-371; antibiotic B-371; cis-indolyl vinyl isonitrile

MetaCyc CPD-20769; ChEBI 140434

Formed in:
- O2 + 2-Oxoglutarate + H+ + (2S)-3-(1H-indol-3-yl)-2-isocyanopropanoate => H2O + 2 CO2 + Succinate + 3-[(Z)-2-isocyanoethenyl]-1H-indole (rxn42175, EC 1.14.20.11)
Consumed in:
- Geranyldiphosphate + 3-[(Z)-2-isocyanoethenyl]-1H-indole => PPi + 3-geranyl-3-[(Z)-2-isocyanoethenyl]-1H-indole (rxn43506, EC 2.5.1.146)